Neurotoxicity Linked to Dysfunctional Metal Ion Homeostasis and Xenobiotic Metal Exposure: Redox Signaling and Oxidative Stress
Neurotoxicity Linked to Dysfunctional Metal Ion Homeostasis and Xenobiotic Metal Exposure: Redox Signaling and Oxidative Stress. Carla Garza-Lombó, et al. Antioxid Redox Signal. 2018 Jun 20;28(18):1669-1703. PMC5962337, F1

Cu homeostasis in the brain and its redox control. Regulation of Cu homeostasis is a complex process requiring intercommunication between endothelial cells of the BBB, astrocytes, and neurons. These three types of cells have the same protein machinery as other mammalian cells: CTR1 and DMT1 for Cu uptake; Atox1, CCS1, and GSH for Cu delivery to ATP7(A/B), SOD3, and MT, respectively; COX17 and COX19 for Cu delivery to mitochondria, where SCO1, SCO2, and COX11 load Cu into COX; while ATP7 (A/B) participates in Cu export through the secretory pathway (a–c). (a) Cp- and albumin- bound Cu enters into the brain by crossing endothelial cells of BBB, which are in tight communication with astrocytes. (b) Astrocytes serve as an interface to deliver Cu to (c) neurons. (d) Recently, a redox control of Cu efflux was elucidated in neurons during differentiation: the redox state of Atox1 controls Cu delivery to the secretory pathway. ATP7A, ATPase copper transporting alpha; ATP7B, ATPase copper transporting beta; Atox1, antioxidant protein 1; BBB, blood-brain barrier; CCS1, copper chaperone for superoxide dismutase 1; COX, cytochrome C oxidase; Cp, ceruloplasmin; CTR1, copper transporter 1; Cu, copper; DMT1, divalent metal transporter 1; Glu, glutamate; GSSG, glutathione disulfide; GSH, glutathione; MT, metallothionein; SCO, cytochrome c oxidase assembly protein; SOD, superoxide dismutase.

Text mining of the figure suggests these Homo sapiens genes: SCO2, COX11, ATP7B, ATP7A, COX17, COX19, ATOX1, SOD3, CCS, CP, SCO1, CPO
